Text mining of the figure suggests these Homo sapiens genes: WT1, JUN, JMY, TRIM29, PTEN, TIGAR, PCNA, FAS, BAX, TOPBP1, TH, MDM2, PERP, PIGS, P3H2, CDK2, PIAS1, MON2, SCO2

Caption: MAP of “p53 Signaling” pathway in (A) HSAEC and (B) A549 cells treated with 1 μM PG over 24 h. Predictions were calculated based upon DEGs from the experimental dataset overlaid onto the Ingenuity Knowledge Base in IPA. Orange, blue, yellow, and gray lines corresponds to predicted activation, inhibition, contradiction, and the inability to predict an outcome, respectively. Red or green color intensities within shapes reflect the level of upregulation or downregulation, respectively, based upon the experimental Log2FC values. Orange or blue color intensities within shapes reflect the level of predicted activation or inhibition, respectively, based on upon IPA's predictions.
Paper: Comparative Transcriptomics Unravels Prodigiosin's Potential Cancer-Specific Activity Between Human Small Airway Epithelial Cells and Lung Adenocarcinoma Cells. Bala Davient, et al. Front Oncol. 2018;8:573. PMC6290060, F3
Pathway figure: MAP of “p53 Signaling” pathway in (A) HSAEC and (B) A549 cells treated with 1 μM PG over 24 h
